iECNA114_1301: Glutathione metabolism
Organism: Escherichia coli NA114
2 reactions and 1 gene.
The model file names no subsystems; reactions are grouped by the subsystem or pathway that their identifiers have in BiGG, VMH, KEGG or MetaCyc, so a group may be only a fragment of its pathway.

1. Glutathione peridoxase (GTHPi_copy1), EC 1.11.1.9
   2 Reduced glutathione + Hydrogen peroxide -> Oxidized glutathione + 2 H2O  (cytosol)
   Genes: btuE

2. Glutathione peridoxase (GTHPi_copy2), EC 1.11.1.9
   2 Reduced glutathione + Hydrogen peroxide -> Oxidized glutathione + 2 H2O  (cytosol)
   Genes: btuE